Regulon: Rv3833 regulon
Species: Mycobacterium tuberculosis H37Rv
Database: CoryneRegNet 7
Regulator gene: AraC family transcriptional regulator

Activated targets (1):
- Rv3833, AraC family transcriptional regulator: experimental (Minch et al. 2015), PMID 25581030
